Reaction catalysed:
- (R)-beta-alanopine + NAD(+) + H2O = beta-alanine + pyruvate + NADH + H(+)
Rhea reactions: (R)-beta-alanopine + NAD(+) + H2O = beta-alanine + pyruvate + NADH + H(+) (RHEA:21684)

This is EC 1.5.1.26, beta-alanopine dehydrogenase.
Class: Oxidoreductases (EC 1.-.-.-) > Acting on the CH-NH group of donors (EC 1.5.-.-) > With NAD(+) or NADP(+) as acceptor (EC 1.5.1.-)
